One subsystem of Kim2021 - Development of a Genome-Scale Metabolic Model and Phenome Analysis of the Probiotic Escherichia coli Strain Nissle 1917 (BioModels BIOMD0000001062), a genome-scale metabolic model of Escherichia coli: 2 reactions and 4 genes.
The model assigns no subsystems; reactions are grouped by the KEGG pathway of their KEGG reaction, so a group may be only a fragment of its pathway.

1. Prephenate dehydrogenase, EC 1.3.1.12
   Nicotinamide adenine dinucleotide + Prephenate → 3-(4-Hydroxyphenyl)pyruvate + CO2 + Nicotinamide adenine dinucleotide - reduced  (cytosol)
   Genes: tyrA

2. Tyrosine transaminase, EC 2.6.1.57, 2.6.1.5, 2.6.1.9, 2.6.1.1
   2-Oxoglutarate + L-Tyrosine ⇌ 3-(4-Hydroxyphenyl)pyruvate + L-Glutamate  (cytosol)
   Genes: tyrB or aspC or ilvE

Genes: tyrA, tyrB, aspC, ilvE

Subsystem: Novobiocin biosynthesis